butyrylcholine
Sus scrofa, Comparative Toxicogenomics Database, MeSH C017100

Interactions in context:
- BCHE protein results in increased hydrolysis of butyrylcholine (PMID 4631366)
